Pathway figure: Differential effect of B1C and B1A integrin cytoplasmic variants on FAK, AKT, and MAP kinase pathways
Paper: Differential Role of β1C and β1A Integrin Cytoplasmic Variants in Modulating Focal Adhesion Kinase, Protein Kinase B/AKT, and Ras/Mitogen-activated Protein Kinase Pathways. Mara Fornaro, et al. Mol Biol Cell. 2000 Jul;11(7):2235-2249. PMC14916, F9

Caption: Differential effect of β1C and β1A integrin cytoplasmic variants on FAK, AKT, and MAP kinase pathways. The schematic drawings illustrate the β1C effect on intracellular signaling pathways in response to exogenous and endogenous integrin engagement by fibronectin (Fn; A) or in response to either exogenous β1C (B) or exogenous β1A (C) ligation by TS2/16. The inhibitory effect of β1C on Ras/ERK2, but not on FAK and AKT pathways, is shown in A. The failure of β1C to induce ERK2 activation is shown in B. A previously described activation of the MAP kinase pathway by PI 3-kinase, downstream of Ras (), is blocked in our model (A). It is also shown that AKT is activated in response to fibronectin (A), β1C (B), or β1A (C) engagement.
